EC 1.1.1.6: glycerol dehydrogenase (BRENDA) (part 4 of 4)
Reaction: glycerol + NAD+ = Glycerone + NADH + H+

Raghava, S.; Gupta, M. Purification and characterization of an alcohol dehydrogenase with an unusual specificity towards glycerol from Thermus thermophilus (2010), Biores. Technol., 101, 2554-2557 .
Organisms: Thermus thermophilus, Thermus thermophilus MTCC 1494
Substrates and products: 1,4-butanediol + NAD+ -> ? + NADH + H+ [Thermus thermophilus]; 1-butanol + NAD+ -> butanal + NADH + H+ [Thermus thermophilus, Thermus thermophilus MTCC 1494]; 1-octanol + NAD+ -> octanal + NADH + H+ [Thermus thermophilus, Thermus thermophilus MTCC 1494]; 1-phenylethanol + NAD+ -> acetophenone + NADH + H+ [Thermus thermophilus]; 1-propanol + NAD+ -> propanal + NADH + H+ [Thermus thermophilus, Thermus thermophilus MTCC 1494]; 2-butanol + NAD+ -> 2-butanone + NADH + H+ [Thermus thermophilus]; 2-propanol + NAD+ -> acetone + NADH + H+ [Thermus thermophilus, Thermus thermophilus MTCC 1494]; benzyl alcohol + NAD+ -> benzaldehyde + NADH + H+ [Thermus thermophilus]; D-glyceraldehyde + NADH + H+ <=> glycerol + NAD+ [Thermus thermophilus]; ethanol + NAD+ -> acetaldehyde + NADH + H+ [Thermus thermophilus]; ethylene glycol + NAD+ -> ? + NADH + H+ [Thermus thermophilus]; glycerol + NAD+ <=> D-glyceraldehyde + NADH + H+ (no activity with NADP+. The enzyme shows much higher activity towards glycerol as compared to short chain primary and secondary alcohols. The thermostable enzyme is highly stereospecific in oxidation of glycerol and converts glycerol into D-glyceraldehyde) [Thermus thermophilus, Thermus thermophilus MTCC 1494]
Metals and ions: Zn2+ (contains Zn2+) [Thermus thermophilus]
KM: 0.005 mM for NADH (pH and temperature not specified in the publication) [Thermus thermophilus]; 0.015 mM for NAD+ (pH and temperature not specified in the publication) [Thermus thermophilus]; 0.07 mM for D-glyceraldehyde (pH and temperature not specified in the publication) [Thermus thermophilus]; 0.2 mM for glycerol (pH and temperature not specified in the publication) [Thermus thermophilus]; 0.3 mM for 2-butanol (pH and temperature not specified in the publication) [Thermus thermophilus]; 3 mM for 1-phenylethanol (pH and temperature not specified in the publication) [Thermus thermophilus]; 4 mM for 2-propanol (pH and temperature not specified in the publication) [Thermus thermophilus]; 35 mM for ethanol (pH and temperature not specified in the publication) [Thermus thermophilus]; 46 mM for 1-propanol (pH and temperature not specified in the publication) [Thermus thermophilus]; 56 mM for ethylene glycol (pH and temperature not specified in the publication) [Thermus thermophilus]; 71 mM for 1,4-Butanediol (pH and temperature not specified in the publication) [Thermus thermophilus]; 76 mM for benzyl alcohol (pH and temperature not specified in the publication) [Thermus thermophilus]; 840 mM for 1-butanol (pH and temperature not specified in the publication) [Thermus thermophilus]; 840 mM for 1-Octanol (pH and temperature not specified in the publication) [Thermus thermophilus]
Specific activity: 18.5 µmol/min/mg (pH and temperature not specified in the publication) [Thermus thermophilus]
Subunits: homotetramer (4 * 43000, SDS-PAGE) [Thermus thermophilus]
Molecular weight: 43000 Da (SDS-PAGE) [Thermus thermophilus]; 170000 Da (analytical ultracentrifugation) [Thermus thermophilus]
pH optimum: 8.8 (glycerol oxidation) [Thermus thermophilus]
Temperature optimum: 80 °C (glycerol oxidation) [Thermus thermophilus]
Thermal stability: 89 °C (Tm-value) [Thermus thermophilus]
Purification: purified with 25fold purification and 68% yield using a single chromatographic step [Thermus thermophilus]
Names used: TTHADH [Thermus thermophilus]

Patil, Y.; Junghare, M.; Müller, N. Fermentation of glycerol by Anaerobium acetethylicum and its potential use in biofuel production (2017), Microb. Biotechnol., 10, 203-217 .
Organisms: Anaerobium acetethylicum
Protein: A0A1D3TV18
Substrates and products: glycerol + NAD+ -> glycerone + NADH + H+ (activity of the enzyme is confirmed by proteome analysis and enzyme assays with cell extract glycerol-grown cells)
Function: metabolism (anaerobic fermentative metabolism of glycerol: proteome analysis as well as enzyme assays performed in cell-free extracts demonstrate that glycerol is degraded via glyceraldehyde-3-phosphate, which is further metabolized through the lower part of glycolysis leading to formation of mainly ethanol and hydrogen)
Molecular weight: 40072 Da (calculated from sequence)
pH optimum: 7.5 (assay at)
Application: biofuel production (proteome analysis as well as enzyme assays performed in cell-free extracts demonstrates that glycerol is degraded via glyceraldehyde-3-phosphate, which is further metabolized through the lower part of glycolysis leading to formation of mainly ethanol and hydrogen. Fermentation of glycerol to ethanol and hydrogen by this bacterium represents a remarkable option to add value to the biodiesel industries by utilization of surplus glycerol)
Names used: GldA

Hatti, K.; Mathiharan, Y.; Srinivasan, N.; Murthy, M. Seeing but not believing The structure of glycerol dehydrogenase initially assumed to be the structure of a survival protein from Salmonella typhimurium (2017), Acta Crystallogr. Sect. D, 73, 609-617 .
Organisms: Salmonella enterica subsp. enterica serovar Typhimurium
Crystal structure: crystallization as a contaminant, crystal was initially assumed to be of a mutant of the SurE protein as it shares some structural features with the presumed target protein

Zhang, J.; Nanjaraj Urs, A.N.; Lin, L.; Zhou, Y.; Hu, Y.; Hua, G.; Gao, Q.; Yuchi, Z.; Zhang, Y. Structure of glycerol dehydrogenase (GldA) from Escherichia coli (2019), Acta Crystallogr. Sect. F, 75, 176-183 .
Organisms: Escherichia coli, Escherichia coli K12
Protein: gldA (P0A9S5) (gldA (P0A9S5): substrain MG1655) [Escherichia coli]; gldA (P0A9S5) (substrain MG1655) [Escherichia coli K12]
Substrates and products: glycerol + NAD+ -> glycerone + NADH + H+ [Escherichia coli, Escherichia coli K12]
Metals and ions: Zn2+ (the glycerol molecule is sandwiched by the Zn2+ and NAD+ ions) [Escherichia coli]; Zn2+ (computer modeling suggests that the glycerol molecule is sandwiched by the Zn2+ and NAD+ ions) [Escherichia coli]
Function: metabolism (the enzyme is required to catalyze the first step in fermentative glycerol metabolism) [Escherichia coli]
Subunits: tetramer (4 * 39000, SDS-PAGE) [Escherichia coli]
Molecular weight: 161000 Da [Escherichia coli]; 161000 Da (gel filtration) [Escherichia coli]
Thermal stability: 65.6 °C (melting temperature) [Escherichia coli]; 65.6 °C (Tm-value) [Escherichia coli]
Crystal structure: sitting-drop vapor-diffusion method at 22°C, solved at 2.8 A resolution. Each GldA monomer consists of nine beta-strands, thirteen alpha-helices, two 3(10)-helices and several loops organized into two domains, the N- and C-terminal domains. The active site is located in a deep cleft between the two domains [Escherichia coli]; structure containing glycerol in the active site, to 2.8 A resolution. Each GldA monomer consists of nine beta-strands, thirteen alpha-helices, two 310-helices and several loops organized into the N- and C-terminal domains. The active site is located in a deep cleft between the two domains. The N-terminal domain contains a classic Rossmann fold for NAD+ binding. The glycerol molecule is sandwiched by the Zn2+ and NAD+ ions [Escherichia coli]
Purification: recombinant protein, purified to homogeneity using a combination of heat-shock and chromatographic methods [Escherichia coli]
Names used: GldA [Escherichia coli]

Kawano, M.; Hokazono, E.; Osawa, S.; Sato, S.; Tateishi, T.; Manabe, M.; Matsui, H.; Kayamori, Y. A novel assay for triglycerides using glycerol dehydrogenase and a water-soluble formazan dye, WST-8 (2019), Ann. Clin. Biochem., 56, 442-449 .
Organisms: Cellulomonas sp.
Substrates and products: glycerol + NAD+ -> glycerone + NADH + H+
Source tissue: commercial preparation
Application: analysis (assay for triglycerides. Triglycerides are hydrolysed to glycerol and fatty acids by lipoprotein lipase followed by the oxidation of glycerol to dihydroxyacetone with simultaneous production of NADH by glycerol dehydrogenase. Addition of 2-(2-methoxy-4-nitrophenyl)-3-(4-nitrophenyl)-5-(2,4-disulfophenyl)-2H-tetrazolium monosodium salt (WST-8) to the reaction mixture removes NADH, allowing the reaction to complete while showing stoichiometric production of reduced WST-8. The reaction is linear up to 6.4mM, no interference by 2.5 g/l haemoglobin, 65 microM free bilirubin and 359 microM conjugated bilirubin is observed); analysis (accurate, simple and sensitive method for the quantitative analysis of triglycerides. Assay for triglycerides using glycerol dehydrogenase and a water-soluble formazan dye, WST-8)
Names used: GSH

Sarma, S.; Ortega, D.; Minton, N.P.; Dubey, V.K.; Moholkar, V.S. Homologous overexpression of hydrogenase and glycerol dehydrogenase in Clostridium pasteurianum to enhance hydrogen production from crude glycerol (2019), Biores. Technol., 284, 168-177 .
Organisms: Clostridium pasteurianum, Clostridium pasteurianum DSM 525
Protein: dhaD1 (A0A0H3J8E1) [Clostridium pasteurianum, Clostridium pasteurianum DSM 525]
Application: synthesis (engineering of a hypertransformable variant of Clostridium pasteurianum for bioconversion of glycerol into hydrogen via increasing product yield by overexpression of enzyme catalyzing H2 production, and increasing substrate uptake by overexpression of enzymes involved in glycerol utilization. Overexpression of the HydA gene encoding hydrogenase, and overexpression of DhaD1 and DhaK genes encoding glycerol dehydrogenase and dihydroxyacetone kinase result in two recombinant strains (HydA++/HhaD1K++) capable of producing 97% H2 (v/v), with yields of 1.1 mol H2/mol glycerol in HydA overexpressed strain, and 0.93 mol H2/mol glycerol in DhaD1K overexpressing strain) [Clostridium pasteurianum]

Hoang, H.; Tran, T.; Jung, C. The activation of glycerol dehydrogenase from Escherichia coli by ppGpp (2020), Bull. Korean Chem. Soc., 41, 133-138 .
Organisms: Escherichia coli
Protein: gldA (P0A9S5)
Substrates and products: glycerol + NAD+ -> glycerone + NADH + H+
Activators (+): ppGpp (ppGpp increases GldA activity with the half maximal activation at 33.1 microM)
Inhibitors (-): GDP; GTP; Tris(hydroxymethyl)aminomethane (competitive with respect to glycerol)
Ki: 10.6 mM for GDP (pH 7.5, 25°C); 16.1 mM for GTP (pH 7.5, 25°C)
KM: 0.22 mM for NAD+ (pH 7.5, 25°C); 48.9 mM for glycerol (pH 7.5, 25°C)
pH optimum: 12
Application: analysis (GldA shows a strong intrinsic fluorescence at 320 nm, when excited at 280 nm. The fluorescence intensity decreases in the presence of NAD+, NADH, and dihydroxyacetone, the substrate and products for GldA, which allows to determine the dissociation constants for those molecules as 110.6 microM, 9,1 microM, 33.3 mM, respectively)
Names used: GldA

Li, F.; Zhuang, M.; Shen, J.; Fan, X.; Choi, H.; Lee, J.; Zhang, Y. Specific immobilization of Escherichia coli expressing recombinant glycerol dehydrogenase on mannose-functionalized magnetic nanoparticles (2019), Catalysts, 9, 0007 .
Organisms: Escherichia coli
Cloning: expression in Escherichia coli
Application: synthesis (immobilization of Escherichia coli cells harboring the recombinant glycerol dehydrogenase gene on mannose-functionalized magnetic nanoparticles for conversion of glycerol to 1,3-dihydroxyacetone. Immobilization uses specific binding between mannose on the nanoparticles and the FimH lectin on the Escherichia coli cell surface via hydrogen bonds and hydrophobic interactions. Compared with the free cells, the thermostability of the immobilized cells is improved 2.56fold at 37°C. More than 50% of the initial activity of the immobilized cells remains after 10 cycles)

Velasco-Lozano, S.; Roca, M.; Leal-Duaso, A.; Mayoral, J.A.; Pires, E.; Moliner, V.; Lopez-Gallego, F. Selective oxidation of alkyl and aryl glyceryl monoethers catalysed by an engineered and immobilised glycerol dehydrogenase (2020), Chem. Sci., 11, 12009-12020 .
Organisms: Geobacillus stearothermophilus
Protein: gldA (P32816)
Substrates and products: 3-(2,2,2-trifluoroethoxy)propane-1,2-diol + NAD+ -> 1-hydroxy-3-(2,2,2-trifluoroethoxy)propan-2-one + NADH + H+; 3-(2,2,2-trifluoroethoxy)propane-1,2-diol + NAD+ -> ? + NADH + H+; 3-butoxypropane-1,2-diol + NAD+ -> 1-hydroxy-3-butoxypropan-2-one + NADH + H+; 3-butoxypropane-1,2-diol + NAD+ -> ? + NADH + H+; 3-ethoxypropane-1,2-diol + NAD+ -> 1-hydroxy-3-ethoxypropan-2-one + NADH + H+; 3-ethoxypropane-1,2-diol + NAD+ -> ? + NADH + H+; 3-methoxypropane-1,2-diol + NAD+ -> 1-hydroxy-3-methoxypropan-2-one + NADH + H+; 3-methoxypropane-1,2-diol + NAD+ -> ? + NADH + H+; 3-phenoxypropane-1,2-diol + NAD+ -> 1-hydroxy-3-phenoxypropan-2-one + NADH + H+; 3-phenoxypropane-1,2-diol + NAD+ -> ? + NADH + H+; 3-propoxypropane-1,2-diol + NAD+ -> 1-hydroxy-3-propoxypropan-2-one + NADH + H+; 3-propoxypropane-1,2-diol + NAD+ -> ? + NADH + H+; 3-[(propan-2-yl)oxy]propane-1,2-diol + NAD+ -> 1-hydroxy-3-[(propan-2-yl)oxy]propan-2-one + NADH + H+; 3-[(propan-2-yl)oxy]propane-1,2-diol + NAD+ -> ? + NADH + H+; glycerol + NAD+ -> glycerone + NADH + H+; glycerol + NAD+ -> D-glyceraldehyde + NADH + H+; enzyme is highly enantioselective towards S-isomers of substituted glycerol derivatives
KM: 7 mM for 3-phenoxypropane-1,2-diol (wild-type, pH 7.0, 30°C); 13.4 mM for 3-ethoxypropane-1,2-diol (wild-type, pH 7.0, 30°C); 30 mM for 3-propoxypropane-1,2-diol (wild-type, pH 7.0, 30°C); 31.2 mM for 3-[(propan-2-yl)oxy]propane-1,2-diol (wild-type, pH 7.0, 30°C); 45 mM for 3-methoxypropane-1,2-diol (wild-type, pH 7.0, 30°C); 50 mM for glycerol (wild-type, pH 7.0, 30°C); 78 mM for 3-(2,2,2-trifluoroethoxy)propane-1,2-diol (wild-type, pH 7.0, 30°C); 162 mM for 3-butoxypropane-1,2-diol (mutant L252A, pH 7.0, 30°C); 281 mM for 3-(2,2,2-trifluoroethoxy)propane-1,2-diol (mutant L252A, pH 7.0, 30°C); 371 mM for 3-ethoxypropane-1,2-diol (mutant L252A, pH 7.0, 30°C); 608 mM for 3-propoxypropane-1,2-diol (mutant L252A, pH 7.0, 30°C); 707 mM for 3-[(propan-2-yl)oxy]propane-1,2-diol (mutant L252A, pH 7.0, 30°C); 977 mM for 3-methoxypropane-1,2-diol (mutant L252A, pH 7.0, 30°C); 1880 mM for glycerol (mutant L252A, pH 7.0, 30°C)
kcat: 0.19 s-1 for 3-ethoxypropane-1,2-diol (wild-type, pH 7.0, 30°C); 0.27 s-1 for 3-propoxypropane-1,2-diol (wild-type, pH 7.0, 30°C); 0.3 s-1 for 3-[(propan-2-yl)oxy]propane-1,2-diol (wild-type, pH 7.0, 30°C); 0.32 s-1 for 3-(2,2,2-trifluoroethoxy)propane-1,2-diol (wild-type, pH 7.0, 30°C); 0.7 s-1 for 3-phenoxypropane-1,2-diol (wild-type, pH 7.0, 30°C); 0.84 s-1 for 3-methoxypropane-1,2-diol (wild-type, pH 7.0, 30°C); 1.3 s-1 for 3-butoxypropane-1,2-diol (mutant L252A, pH 7.0, 30°C); 6.6 s-1 for 3-methoxypropane-1,2-diol (mutant L252A, pH 7.0, 30°C); 7.4 s-1 for glycerol (wild-type, pH 7.0, 30°C); 9 s-1 for glycerol (mutant L252A, pH 7.0, 30°C); 12 s-1 for 3-propoxypropane-1,2-diol (mutant L252A, pH 7.0, 30°C); 13 s-1 for 3-[(propan-2-yl)oxy]propane-1,2-diol (mutant L252A, pH 7.0, 30°C); 14 s-1 for 3-(2,2,2-trifluoroethoxy)propane-1,2-diol (mutant L252A, pH 7.0, 30°C); 31 s-1 for 3-ethoxypropane-1,2-diol (mutant L252A, pH 7.0, 30°C)
kcat/KM: 0.004 mM-1 s-1 for 3-(2,2,2-trifluoroethoxy)propane-1,2-diol (wild-type, pH 7.0, 30°C); 0.005 mM-1 s-1 for glycerol (mutant L252A, pH 7.0, 30°C); 0.007 mM-1 s-1 for 3-methoxypropane-1,2-diol (mutant L252A, pH 7.0, 30°C); 0.008 mM-1 s-1 for 3-butoxypropane-1,2-diol (mutant L252A, pH 7.0, 30°C); 0.009 mM-1 s-1 for 3-propoxypropane-1,2-diol (wild-type, pH 7.0, 30°C); 0.01 mM-1 s-1 for 3-[(propan-2-yl)oxy]propane-1,2-diol (wild-type, pH 7.0, 30°C); 0.014 mM-1 s-1 for 3-ethoxypropane-1,2-diol (wild-type, pH 7.0, 30°C); 0.018 mM-1 s-1 for 3-[(propan-2-yl)oxy]propane-1,2-diol (mutant L252A, pH 7.0, 30°C); 0.019 mM-1 s-1 for 3-methoxypropane-1,2-diol (wild-type, pH 7.0, 30°C); 0.019 mM-1 s-1 for 3-propoxypropane-1,2-diol (mutant L252A, pH 7.0, 30°C); 0.051 mM-1 s-1 for 3-(2,2,2-trifluoroethoxy)propane-1,2-diol (mutant L252A, pH 7.0, 30°C); 0.085 mM-1 s-1 for 3-ethoxypropane-1,2-diol (mutant L252A, pH 7.0, 30°C); 0.112 mM-1 s-1 for 3-phenoxypropane-1,2-diol (wild-type, pH 7.0, 30°C); 0.148 mM-1 s-1 for glycerol (wild-type, pH 7.0, 30°C)
Function: metabolism (reaction mechanism leads to a proton transfer between the substrate and the acid residue before the hydride transfer from glycerol to NAD+. The mechanism takes place in a stepwise manner, consisting in the proton abstraction of the alcohol by D123 residue followed by the hydride transfer from glycerol to NAD+. This second step is the rate-limiting one)
Variants: D123N (mutation abolishes the oxidative activity. The carboxylate of D123 is the base needed for abstracting the proton to form the alkoxy intermediate that precedes the hydride transfer to the nicotinamide cofactor); L252A (mutation reduces the enzyme activity to less than 10% of wild-type activity and sculpts the active site to accommodate a productive configuration of 3-monoalkyl glycerols); L252A (the mutation sculpts the active site to accommodate a productive configuration of 3-monoalkyl glycerols. This mutation enhances the kcat 163-fold towards 3-ethoxypropan-1,2-diol, resulting in a specific activity similar to the one found for the wild-type towards glycerol. No activity with 3-phenoxypropane-1,2-diol); V131A (about 70% of wild-type activity with glycerol); Y142A (mutation reduces the enzyme activity to less than 10% of wild-type activity)
Stability: the immobilised L252A shows good reusability and increased the operational stability
Application: synthesis (engineering and immobilizing of glycerol dehydrogenase to accept alkyl/aryl glyceryl monoethers and catalyze their enantioselective oxidation to yield the corresponding 3-alkoxy/aryloxy-1-hydroxyacetones. The enzyme is highly enantioselective towards S-isomers (ee > 99%). Application of mutant L252A in a one-pot chemoenzymatic process to convert glycidol and ethanol into 3-ethoxy-1-hydroxyacetone and (R)-3-ethoxypropan-1,2-diol, without affecting the oxidation activity)
Names used: GldA; GlyDH

Xu, M.Q.; Li, F.L.; Yu, W.Q.; Li, R.F.; Zhang, Y.W. Combined cross-linked enzyme aggregates of glycerol dehydrogenase and NADH oxidase for high efficiency in situ NAD+ regeneration (2020), Int. J. Biol. Macromol., 144, 1013-1021 .
Organisms: Escherichia coli
Cloning: expression in Escherichia coli
Application: synthesis (regeneration of NAD+ in enzyme-catalyzed reactions using aggreagets of glycerol dehydrogenase and NADH oxidase. After optimization, the activities of combi-aggregates and separate aggregates mixtures are 950 and 580 U/g, respectively. After ten cycles of reuse, the catalytic efficiency may still retain 63.3% of its initial activity. The conversion of glycerol to 1,3-dihydroxyacetone is 4.6%, which is 2.5 times of the free enzyme system)

Ko, G.S.; Nguyen, Q.; Kim, D.H.; Yang, J.K. Biochemical and molecular characterization of glycerol dehydrogenase from Klebsiella pneumoniae (2020), J. Microbiol. Biotechnol., 30, 271-278 .
Organisms: Klebsiella pneumoniae, Klebsiella pneumoniae ATCC 700721, Klebsiella pneumoniae subsp. pneumoniae, Klebsiella pneumoniae subsp. pneumoniae MGH78578 ATCC 700721
Protein: gldA (A6TGD6) [Klebsiella pneumoniae, Klebsiella pneumoniae ATCC 700721, Klebsiella pneumoniae subsp. pneumoniae, Klebsiella pneumoniae subsp. pneumoniae MGH78578 ATCC 700721]
Natural substrates and products: glycerol + NAD+ -> dihydroxyacetone + NADH + H+ (the enzyme exhibits an exclusive preference for NAD+ over NADP+) [Klebsiella pneumoniae subsp. pneumoniae, Klebsiella pneumoniae subsp. pneumoniae MGH78578 ATCC 700721]; glycerol + NADP+ -> dihydroxyacetone + NADPH + H+ (the enzyme exhibits an exclusive preference for NAD+ over NADP+) [Klebsiella pneumoniae subsp. pneumoniae, Klebsiella pneumoniae subsp. pneumoniae MGH78578 ATCC 700721]
Substrates and products: butane-2,3-diol + NAD+ -> ? + NADH + H+ [Klebsiella pneumoniae, Klebsiella pneumoniae ATCC 700721]; ethylene glycol + NAD+ -> ? [Klebsiella pneumoniae subsp. pneumoniae, Klebsiella pneumoniae subsp. pneumoniae MGH78578 ATCC 700721]; ethylene glycol + NAD+ -> ? + NADH + H+ [Klebsiella pneumoniae, Klebsiella pneumoniae ATCC 700721]; glycerol + NAD+ -> dihydroxyacetone + NADH + H+ [Klebsiella pneumoniae, Klebsiella pneumoniae ATCC 700721]; racemic 2,3-butanediol + NAD+ -> 3-hydroxybutane-2-one + NADH + H+ [Klebsiella pneumoniae subsp. pneumoniae, Klebsiella pneumoniae subsp. pneumoniae MGH78578 ATCC 700721]
Cofactors: NAD+ (enzyme exhibits an exclusive preference for NAD+ over NADP+) [Klebsiella pneumoniae]; NAD+ (the enzyme exhibits an exclusive preference for NAD+ over NADP+) [Klebsiella pneumoniae subsp. pneumoniae]; NADP+ (about 2% of the activity with NAD+) [Klebsiella pneumoniae]; NADP+ (the enzyme exhibits an exclusive preference for NAD+ over NADP+) [Klebsiella pneumoniae subsp. pneumoniae]
Inhibitors (-): Tris HCl (Tris buffer lowers the enzyme activity about 7fold in comparison to CHES buffer) [Klebsiella pneumoniae]
KM: 2.6 mM for NAD+ (pH 7.4, 35°C) [Klebsiella pneumoniae]; 2.6 mM for NAD+ (at pH 8.6 and 35°C) [Klebsiella pneumoniae subsp. pneumoniae]; 67.3 mM for butane-2,3-diol (pH 7.4, 35°C) [Klebsiella pneumoniae]; 67.3 mM for racemic 2,3-butanediol (at pH 8.6 and 35°C) [Klebsiella pneumoniae subsp. pneumoniae]; 91 mM for glycerol (pH 7.4, 35°C) [Klebsiella pneumoniae]; 91 mM for glycerol (at pH 8.6 and 35°C) [Klebsiella pneumoniae subsp. pneumoniae]; 92.7 mM for ethylene glycol (pH 7.4, 35°C) [Klebsiella pneumoniae]; 92.7 mM for ethylene glycol (at pH 8.6 and 35°C) [Klebsiella pneumoniae subsp. pneumoniae]
kcat: 2.8 s-1 for ethylene glycol (pH 7.4, 35°C) [Klebsiella pneumoniae]; 2.8 s-1 for ethylene glycol (at pH 8.6 and 35°C) [Klebsiella pneumoniae subsp. pneumoniae]; 22.5 s-1 for butane-2,3-diol (pH 7.4, 35°C) [Klebsiella pneumoniae]; 22.5 s-1 for racemic 2,3-butanediol (at pH 8.6 and 35°C) [Klebsiella pneumoniae subsp. pneumoniae]; 70.6 s-1 for NAD+ (pH 7.4, 35°C) [Klebsiella pneumoniae]; 70.6 s-1 for NAD+ (at pH 8.6 and 35°C) [Klebsiella pneumoniae subsp. pneumoniae]; 87.1 s-1 for glycerol (pH 7.4, 35°C) [Klebsiella pneumoniae]; 87.1 s-1 for glycerol (at pH 8.6 and 35°C) [Klebsiella pneumoniae subsp. pneumoniae]
kcat/KM: 0.03 mM-1 s-1 for ethylene glycol (at pH 8.6 and 35°C) [Klebsiella pneumoniae subsp. pneumoniae]; 0.03 mM-1 s-1 for ethylene glycol (pH 7.4, 35°C) [Klebsiella pneumoniae]; 0.33 mM-1 s-1 for racemic 2,3-butanediol (at pH 8.6 and 35°C) [Klebsiella pneumoniae subsp. pneumoniae]; 0.33 mM-1 s-1 for butane-2,3-diol (pH 7.4, 35°C) [Klebsiella pneumoniae]; 0.96 mM-1 s-1 for glycerol (at pH 8.6 and 35°C) [Klebsiella pneumoniae subsp. pneumoniae]; 0.96 mM-1 s-1 for glycerol (pH 7.4, 35°C) [Klebsiella pneumoniae]; 27 mM-1 s-1 for NAD+ (at pH 8.6 and 35°C) [Klebsiella pneumoniae subsp. pneumoniae]; 27 mM-1 s-1 for NAD+ (pH 7.4, 35°C) [Klebsiella pneumoniae]
Specific activity: 2.78 µmol/min/mg (with NADP+ as cosubstrate, at pH 8.6 and 35°C) [Klebsiella pneumoniae subsp. pneumoniae]; 101.68 µmol/min/mg (pH 7.4, 35°C) [Klebsiella pneumoniae]; 101.68 µmol/min/mg (with NAD+ as cosubstrate, at pH 8.6 and 35°C) [Klebsiella pneumoniae subsp. pneumoniae]
Subunits: hexadecamer (16 * 39800, calculated from sequence. Enzyme exist in an equilibrium between two different oligomeric states, octamer and hexadecamer) [Klebsiella pneumoniae]; homooctamer (8 * 39800, calculated from amino acid sequence) [Klebsiella pneumoniae subsp. pneumoniae]; octamer (8 * 39800, calculated fromsequence. Enzyme exist in an equilibrium between two different oligomeric states, octamer and hexadecamer) [Klebsiella pneumoniae]
Molecular weight: 370000 Da (gel filtration) [Klebsiella pneumoniae subsp. pneumoniae]; 370000 Da (and 710000, gel filtration) [Klebsiella pneumoniae]; 710000 Da (and 370000, gel filtration) [Klebsiella pneumoniae]
pH optimum: 8.6 (maximum activity at pH 8.6 in CHES buffer and pH 10.0 in CAPS buffer) [Klebsiella pneumoniae]; 8.6 (the enzyme has two pH optima at pH 8.6 in CHES buffer (78% activity) and 10.0 in CAPS buffer (100% activity)) [Klebsiella pneumoniae subsp. pneumoniae]; 10 (maximum activity at pH 8.6 in CHES buffer and pH 10.0 in CAPS buffer) [Klebsiella pneumoniae]; 10 (the enzyme has two pH optima at pH 8.6 in CHES buffer (78% activity) and 10.0 in CAPS buffer (100% activity)) [Klebsiella pneumoniae subsp. pneumoniae]
Temperature optimum: 55 °C [Klebsiella pneumoniae]; 55-60 °C [Klebsiella pneumoniae subsp. pneumoniae]
Thermal stability: 83.4 °C (melting temperature) [Klebsiella pneumoniae subsp. pneumoniae, Klebsiella pneumoniae]
Cloning: expressed in Escherichia coli Rosetta2(DE3) cells [Klebsiella pneumoniae subsp. pneumoniae]; expression in Escherichia coli [Klebsiella pneumoniae]
Purification: HisTrap column chromatography and Superdex 200 gel filtration [Klebsiella pneumoniae subsp. pneumoniae]; recombinant protein [Klebsiella pneumoniae]
Names used: GldA [Klebsiella pneumoniae, Klebsiella pneumoniae subsp. pneumoniae]; GlyDH [Klebsiella pneumoniae subsp. pneumoniae]

Chauliac, D.; Wang, Q.; St John, F.J.; Jones, G.; Hurlbert, J.C.; Ingram, L.O.; Shanmugam, K.T. Kinetic characterization and structure analysis of an altered polyol dehydrogenase with D-lactate dehydrogenase activity (2020), Protein Sci., 29, 2387-2397 .
Organisms: Weizmannia coagulans
Protein: A0A150JSL8
Substrates and products: 1,2-butanediol + NAD+ -> 1-hydroxy-2-butanone + NADH + H+; 1,2-ethanediol + NAD+ -> hydroxyacetaldehyde + NADH + H+; 1,3-butanediol + NAD+ -> 4-hydroxy-2-butanone + NADH + H+; 1,4-butanediol + NAD+ -> ? + NADH + H+; D-1,2-propanediol + NAD+ -> hydroxyacetone + NADH + H+; D-2,3-butanediol + NAD+ -> ? + NADH + H+; glycerol + NAD+ -> glycerone + NADH + H+; L-1,2-propanediol + NAD+ -> hydroxyacetone + NADH + H+; L-2,3-butanediol + NAD+ -> ? + NADH + H+; pyruvate + NADH + H+ -> D-lactate + NADH
Metals and ions: Zn2+ (1.9fold increase in activity in presence of Zn2+)
KM: 0.05 mM for NADH (wild-type, pH 5.4, 55°C); 0.1 mM for NADH (mutant D121N, pH 5.4, 55°C); 0.1 mM for NADH (mutant F245S, pH 5.4, 55°C); 0.3 mM for NADH (mutant /D121NF245S, pH 5.9, 55°C); 0.4 mM for NAD+ (wild-type, pH 8.9, 55°C); 0.7 mM for NAD+ (mutant F245S, pH 8.9, 55°C); 1 mM for D-1,2-propanediol (wild-type, pH 8.9, 55°C); 1.5 mM for NAD+ (mutant D121N, pH 8.9, 55°C); 2.3 mM for NAD+ (mutant /D121NF245S, pH 8.9, 55°C); 3 mM for 1,2-Butanediol (wild-type, pH 8.9, 55°C); 4 mM for 1,2-Butanediol (mutant D121N, pH 8.9, 55°C); 4 mM for glycerol (wild-type, pH 8.9, 55°C); 4.5 mM for D-1,2-propanediol (mutant F245S, pH 8.9, 55°C); 6.5 mM for D-2,3-butanediol (mutant F245S, pH 8.9, 55°C); 8 mM for D-1,2-propanediol (mutant /D121NF245S, pH 8.9, 55°C); 17 mM for D-2,3-butanediol (wild-type, pH 8.9, 55°C); 19 mM for D-1,2-propanediol (mutant D121N, pH 8.9, 55°C); 23.5 mM for 1,2-Butanediol (mutant F245S, pH 8.9, 55°C); 39 mM for D-2,3-butanediol (mutant /D121NF245S, pH 8.9, 55°C); 41 mM for glycerol (mutant F245S, pH 8.9, 55°C); 44 mM for 1,2-Butanediol (mutant /D121NF245S, pH 8.9, 55°C); 54.5 mM for pyruvate (mutant F245S, pH 5.4, 55°C); 55.5 mM for pyruvate (mutant /D121NF245S, pH 5.9, 55°C); 60.5 mM for pyruvate (mutant D121N, pH 5.4, 55°C); 90 mM for D-2,3-butanediol (mutant D121N, pH 8.9, 55°C); 148 mM for glycerol (mutant /D121NF245S, pH 8.9, 55°C); 195 mM for glycerol (mutant D121N, pH 8.9, 55°C); 207 mM for pyruvate (wild-type, pH 5.4, 55°C)
kcat: 1.5 s-1 for pyruvate (mutant D121N, pH 5.4, 55°C); 10.5 s-1 for D-2,3-butanediol (mutant D121N, pH 8.9, 55°C); 10.5 s-1 for pyruvate (wild-type, pH 5.4, 55°C); 11 s-1 for glycerol (mutant /D121NF245S, pH 8.9, 55°C); 29 s-1 for D-1,2-propanediol (mutant D121N, pH 8.9, 55°C); 42.5 s-1 for D-1,2-propanediol (mutant /D121NF245S, pH 8.9, 55°C); 42.5 s-1 for glycerol (mutant F245S, pH 8.9, 55°C); 50 s-1 for 1,2-Butanediol (mutant /D121NF245S, pH 8.9, 55°C); 50 s-1 for glycerol (mutant D121N, pH 8.9, 55°C); 50.5 s-1 for D-2,3-butanediol (wild-type, pH 8.9, 55°C); 57.5 s-1 for D-2,3-butanediol (mutant /D121NF245S, pH 8.9, 55°C); 66.5 s-1 for 1,2-Butanediol (mutant D121N, pH 8.9, 55°C); 71 s-1 for 1,2-Butanediol (mutant F245S, pH 8.9, 55°C); 87.5 s-1 for D-1,2-propanediol (mutant F245S, pH 8.9, 55°C); 92 s-1 for D-1,2-propanediol (wild-type, pH 8.9, 55°C); 117.5 s-1 for glycerol (wild-type, pH 8.9, 55°C); 120.5 s-1 for 1,2-Butanediol (wild-type, pH 8.9, 55°C); 136 s-1 for D-2,3-butanediol (mutant F245S, pH 8.9, 55°C); 165 s-1 for pyruvate (mutant /D121NF245S, pH 5.9, 55°C); 352 s-1 for pyruvate (mutant F245S, pH 5.4, 55°C)
kcat/KM: 0.02 mM-1 s-1 for pyruvate (mutant D121N, pH 5.4, 55°C); 0.05 mM-1 s-1 for pyruvate (wild-type, pH 5.4, 55°C); 0.1 mM-1 s-1 for glycerol (mutant /D121NF245S, pH 8.9, 55°C); 0.1 mM-1 s-1 for D-2,3-butanediol (mutant D121N, pH 8.9, 55°C); 0.3 mM-1 s-1 for glycerol (mutant D121N, pH 8.9, 55°C); 1 mM-1 s-1 for 1,2-Butanediol (mutant /D121NF245S, pH 8.9, 55°C); 1 mM-1 s-1 for glycerol (mutant F245S, pH 8.9, 55°C); 1.5 mM-1 s-1 for D-2,3-butanediol (mutant /D121NF245S, pH 8.9, 55°C); 1.5 mM-1 s-1 for D-1,2-propanediol (mutant D121N, pH 8.9, 55°C); 3 mM-1 s-1 for pyruvate (mutant /D121NF245S, pH 5.9, 55°C); 3 mM-1 s-1 for 1,2-Butanediol (mutant F245S, pH 8.9, 55°C); 3 mM-1 s-1 for D-2,3-butanediol (wild-type, pH 8.9, 55°C); 5.5 mM-1 s-1 for D-1,2-propanediol (mutant /D121NF245S, pH 8.9, 55°C); 6.5 mM-1 s-1 for pyruvate (mutant F245S, pH 5.4, 55°C); 15.5 mM-1 s-1 for 1,2-Butanediol (mutant D121N, pH 8.9, 55°C); 20 mM-1 s-1 for D-1,2-propanediol (mutant F245S, pH 8.9, 55°C); 21 mM-1 s-1 for D-2,3-butanediol (mutant F245S, pH 8.9, 55°C); 30 mM-1 s-1 for glycerol (wild-type, pH 8.9, 55°C); 40 mM-1 s-1 for 1,2-Butanediol (wild-type, pH 8.9, 55°C); 92 mM-1 s-1 for D-1,2-propanediol (wild-type, pH 8.9, 55°C)
Variants: D121N (mutation lowers the activity of the enzyme with most all the tested substrates relative to the native enzyme); D121N/F245S (mutant acquires D-lactate dehydrogenase activiy, the alteration increases the capacity of the glycerol binding site and facilitated hydrogen bonding between the S245 gamma-O and the C1 carboxylate of pyruvate); F245S (mutant acquires D-lactate dehydrogenase activiy, the alteration increases the capacity of the glycerol binding site and facilitated hydrogen bonding between the S245 gamma-O and the C1 carboxylate of pyruvate)
Subunits: dimer (2 * 39000, calculated from sequence)
Molecular weight: 86000 Da (gel filtration)
pH optimum: 5 (mutant F245S, reduction of pyruvate); 9 (wild-type)
Temperature optimum: 40-65 °C (mutant F245S, pH 5, reduction of pyruvate); 60 °C (mutant D121N/F245S); 65-75 °C (wild-type)
Thermal stability: 70 °C (1 h, 95% loss of activity)
Crystal structure: structure of mutant D121N/F245S
Names used: B4100_2156

Fan, J.; Zhang, Z.; Long, C.; He, B.; Hu, Z.; Jiang, C.; Zeng, B. Identification and functional characterization of glycerol dehydrogenase reveal the role in kojic acid synthesis in Aspergillus oryzae (2020), World J. Microbiol. Biotechnol., 36, 136 .
Organisms: Aspergillus oryzae
Function: physiological function (an isoform Gld3 deletion strain has no visible growth defects compared with the control wild-type strain. Disruption of Gld3 leads to the inhibition of kojic acid production, and the expression of KojA, KojR is downregulated in the Gld3 disruption strain. When KojA or KojR is overexpressed in the Gd3 disruption strain, the yield of kojic acid is restored)
Names used: Gld3

Wissner, J.L.; Ludwig, J.; Escobedo-Hinojosa, W.; Hauer, B. An enhanced toluene dioxygenase platform for the production of cis-1,2-dihydrocatechol in Escherichia coli BW25113 lacking glycerol dehydrogenase activity (2021), J. Biotechnol., 325, 380-388 .
Organisms: Escherichia coli, Escherichia coli BW25113
Function: metabolism (the native glycerol dehydrogenase in Escherichia coli is identified as the main responsible enzyme for catechol generation) [Escherichia coli]
Names used: GldA [Escherichia coli]